# Cntn3
Organism: Mus musculus
Protein name: Contactin-3

Ligands in cell-cell communication lists:
- Aplp1 (Amyloid beta precursor like protein 1): listed by ConnectomeDB2025; inferred from the human pair; PMID 34958801
- App (Amyloid-beta precursor protein): listed by ConnectomeDB2025; PMID 31318883, 34958801
- Ptprg (Receptor-type tyrosine-protein phosphatase gamma): listed by ConnectomeDB2025; PMID 20133774